A KEGG ortholog group

Functional classification
KEGG Orthology (KO) > Brite Hierarchies > Protein families: genetic information processing > Ubiquitin system
Ubiquitin system > Ubiquitin ligases (E3) > Multi subunit type E3 > Cul2 complex > Target recognizing subunit

Name of this ortholog: LRR-repeat protein 1
KEGG ortholog K10348
Symbol: LRR1, PPIL5

Genes in model organisms
Homo sapiens (human): LRR1
Mus musculus (house mouse): Lrr1
Drosophila melanogaster (fruit fly): Lrr47
Caenorhabditis elegans (nematode): lrr-1
Rattus norvegicus (rat): Lrr1
Danio rerio (zebrafish): lrr1

References
Kamura T et al. VHL-box and SOCS-box domains determine binding specificity for Cul2-Rbx1 and Cul5-Rbx2 modules of ubiquitin ligases. Genes Dev 18:3055-65 (2004) doi:10.1101/gad.1252404
